Possible Homo sapiens genes, matched automatically to the figure's text: CSF1, LAT, CRK, RALGDS, VAV2, TAM, CAD

Caption: The Rap1 signaling pathway in which CSF1 is involved [].
Paper: Screening and validation of nickel ion cytotoxicity biomarkers based on transcriptomic and proteomic technology. Fudan Zhang, et al. Regen Biomater. 2022;9:rbac073. PMC9550229, F2
Pathway figure: Screening and validation of nickel ion cytotoxicity biomarkers based on transcriptomic and proteomic technology
